# BMP7
Type: protein
Organism: Homo sapiens
Identifier: P18075
Protein name: Bone morphogenetic protein 7

Targets:
BMP7 up-regulates Brown_adipogenesis (phenotype) (indirect). PMID 18719589
BMP7 up-regulates MAPK14 (indirect). PMID 18719589
BMP7 up-regulates ACTR2 by binding. PMID 16446785
BMP7 up-regulates ACVR1 by binding; target in ACVR1/BMPR2. PMID 11282024
BMP7 up-regulates ACVR1/BMPR2 (complex) by binding. PMID 11282024
BMP7 up-regulates ACVR2A by binding. PMID 9748228
BMP7 up-regulates ACVR2B by binding. PMID 9748228
BMP7 up-regulates BMP7 by binding. PMID 11178121
BMP7 up-regulates BMPR1A/1B/2 (complex) by binding. PMID 7644468
BMP7 up-regulates the activity of BMPR1A/1B/2 (complex) by binding. PMID 7791754
BMP7 up-regulates BMPR2 by binding; target in BMPR1A/1B/2. PMID 7644468
BMP7 increases the expression of PPARG by transcriptional regulation (indirect). PMID 18719589
BMP7 up-regulates PPARGC1A by transcriptional regulation (indirect). PMID 18719589
BMP7 increases the expression of PPARGC1A by transcriptional regulation (indirect). PMID 18719589
BMP7 increases the expression of PRDM16 by transcriptional regulation (indirect). PMID 18719589
BMP7 up-regulates PRDM16 by transcriptional regulation (indirect). PMID 18719589
BMP7 up-regulates UCP1 by transcriptional regulation (indirect). PMID 18719589
BMP7 increases the expression of UCP1 by transcriptional regulation (indirect). PMID 18719589
BMP7 represses the expression of DLK1 by transcriptional regulation (indirect). PMID 20584981
BMP7 down-regulates DLK1 by transcriptional regulation (indirect). PMID 20584981
BMP7 represses the expression of MMP13 by transcriptional regulation (indirect). PMID 12734180